Organism: Arabidopsis thaliana
Source: AraCyc 15.0

Steps:
1. 4-coumarate + coenzyme A + ATP => 4-coumaroyl-CoA + AMP + diphosphate (EC 6.2.1.12)
   enzyme: 4-coumarate-CoA ligase, encoded by AT1G21530.2, AT1G75960.1, AT1G76290.1, AT1G77240.1, AT2G17650.1, AT5G16340.1, AT5G16370.1, AT1G21540.1; evidence: computational
   enzyme: 4-coumarate-CoA ligase, encoded by 4CL2 (AT3G21240.1); evidence: experimental, PMID 23644174, 10417722
   enzyme: 4-coumarate-CoA ligase, encoded by 4CL3 (AT1G65060.1); evidence: experimental, PMID 10417722
   enzyme: 4-coumarate-CoA ligase, encoded by 4CL1 (AT1G51680.1); evidence: experimental, PMID 10417722. Note: 4-coumarate coenzyme A ligase is encoded by a gene family of three members, 4cl1, 4cl2 and 4cl3. The 4CL1, 4CL2 and 4CL3 proteins have different substrate specificities. 4CL1 has higher substrate specificity for 4-coumarate and caffeate than ferulate. 4CL2 has higher specificity for caffeate than coumarate, and ferulate is not a substrate of 4CL2. 4CL3 has higher specificity for 4-coumarate than caffeate and ferulate.
   enzyme: 4-coumarate coenzyme A ligase, encoded by 4CL1 (AT1G51680.1); Km 4-coumarate 28.7 µM; evidence: experimental, PMID 10417722, 23644174
   enzyme: 4-coumarate coenzyme A ligase, encoded by 4CL5 (AT3G21230.1); Km 4-coumarate 432 µM; evidence: experimental, PMID 14769935, 11856365, 14729911, 16099486. Note: A fourth member of the small gene family encoding the 4-coumarate: CoA ligase (AtCL5) in Arabaidopsis thaliana has been identified and characterized. The enzyme was recombinant expressed in E. coli and its molecular function, the activation of hydroxycinnamic acids to form the corresponding CoA esters verified. In sharp contrast to the three other isozymes encoding for 4CL this enzyme expressed its highest affinity towards sinapate [PMID 14769935], a property which is only shared with one other 4CL isolated from Glycine max [PMID 11856365]. The substrate specificity of the enzyme has been discussed with regard to processes of sinapate activation outside lignin biosynthesis since it has been shown that the formation of the monolignol sinapyl alcohol occurs via a different biosynthetic route [PMID 14729911]. Six other members of this family (At4CL4, At4CL6-10) were unable to convert any of the substrates into the corresponding CoA ester [PMID 16099486].
2. 3 H+ + 4-coumaroyl-CoA + 3 malonyl-CoA => 2',4,4',6'-tetrahydroxychalcone + 3 CO2 + 4 coenzyme A (EC 2.3.1.74)
   enzyme: naringenin-chalcone synthase, encoded by AT5G13930.1; evidence: computational, experimental, PMID 11553733
3. 2',4,4',6'-tetrahydroxychalcone => (2S)-naringenin (EC 5.5.1.6)
   enzyme: chalcone isomerase, encoded by AT5G66220.1, AT3G55120.1; evidence: experimental, PMID 8528278
   enzyme: chalcone isomerase, encoded by AT5G66230.2; evidence: computational
4. (2S)-naringenin + oxygen + 2-oxoglutarate => CO2 + succinate + (+)-dihydrokaempferol (EC 1.14.11.9)
   enzyme: (S)-naringenin 3-dioxygenase, encoded by AT3G55970.1; evidence: computational
   enzyme: dihydrokaempferol synthase, encoded by FLS (AT5G08640.1); evidence: experimental, PMID 12126705, 18467451
   enzyme: naringenin 3-dioxygenase, encoded by AT3G51240.1; evidence: experimental, PMID 9770503
5. 4 H+ + 4-coumaroyl-CoA + 3 malonyl-CoA + NADPH => isoliquiritigenin + 4 coenzyme A + 3 CO2 + NADP+ + H2O (EC 2.3.1.170)
   no enzyme is linked to this step in the database
   follows step 1

Genes (32): AT1G21530, 4CL2, AT1G75960, AT1G76290, AAE2, 4CL3, AT2G17650, AT5G16340, 4CL1, AAE5, 4CL5, AT1G21540, TT4, AT5G66220, TT5, AT5G66230, JRG21, FLS1, F3H, CHIL, FAP3, FAP1, FAP2, DTA4, AT4G10500, AT2G44800, KUOX1, AT4G10490, AT2G36690, AT3G60290, DMR6, AT2G06960

The pathway described above is: flavonoid biosynthesis

Identifier: PWY1F-FLAVSYN
Synonyms: flavonoid biosynthesis
Pathway class: Flavonoid Biosynthesis
Linked pathways: 4-coumarate -> phenylpropanoid biosynthesis, initial reactions; (+)-dihydrokaempferol -> flavonol biosynthesis -> leucopelargonidin and leucocyanidin biosynthesis
Evidence: experimental
References: PMID 10536025

Summary:
Flavonoids are secondary metabolites formed from phenylpropanoid and fatty acid derivatives and have important functions, acting as UV-B protectors [PMID 11724379], attractors of pollinators and seed dispersers, insect feeding attractors, anti-feedants, signal molecules in legume-rhizobium bacteria interactions [PMID 3738520], and fungicides. Flavonoids have also received a lot of attention due to their effect of human health. In some plant species, flavonoids are required for fertility, but this is not the case in Arabidopsis [PMID 8672888]. 

Biosynthesis is thought to occur in the cytoplasm through enzymes that are associated with the endoplasmatic reticulum membranes [PMID 3321063] where the enzymes form a large, macromolecular complex [PMID 10536025]. 

The structure of the major flavonoids in Arabidopsis have recently been described [PMID 10514319]. Under greenhouse conditions, only kaempferol glycosides accumulate in Arabidopsis. With higher UV exposure, quercetin metabolites can be detected as well [PMID 10514319]. Most flavonoids accumulate in the vacuole, the cuticular wax and in the cell wall [PMID 10975502].

Flavonoids constitute a relatively diverse family of aromatic molecules that are derived from Phenylalanine and malonyl-coenzyme A (CoA; via the fatty acidic pathway). [PMID 11402179] There are six major subgroups found in most higher plants: the chalcones, flavones, flavonols, flavandiols, anthocyanins, and condensed tannins (proanthocyanidins); a seventh group, the aurones, are not ubiquitos. 

Isoflavonoids are found mostly in legumes but also in a small number of non-legume plants and another specialized form of flavonoids, the phlobaphenes (monomers: 3-deoxyanthocyanins), have been detected in only a few species so far. Stilbenes, closely related to flavonoids, are synthesized by yet another group of unrelated species.
